PCI 5002 (part 1 of 3)
Homo sapiens, Comparative Toxicogenomics Database, MeSH C568608

PCI 5002 results in increased expression of mRNA:
- BAG3, CHORDC1, DNAJA1, HMOX1, HSPA1A, MT1F, MT1G, MT1H, MT1HL1, MT1M, MT1X, MT2A, SERPINH1, SLC26A2, SLC30A1, SMIM13 (PMID 18593933)

PCI 5002 results in decreased expression of mRNA:
- PAPPA (PMID 18593933)

Interactions in context:
- [PCI 5002 co-treated with Zinc] results in increased expression of ABHD2 mRNA (PMID 18593933)
- [PCI 5002 co-treated with Zinc] results in increased expression of ABTB2 mRNA (PMID 18593933)
- [PCI 5002 co-treated with Zinc] results in increased expression of ACVR2A mRNA (PMID 18593933)
- [PCI 5002 co-treated with Zinc] results in increased expression of ADGRE3 mRNA (PMID 18593933)
- [PCI 5002 co-treated with Zinc] results in increased expression of ADIPOR2 mRNA (PMID 18593933)
- [PCI 5002 co-treated with Zinc] results in increased expression of ADM mRNA (PMID 18593933)
- [PCI 5002 co-treated with Zinc] results in increased expression of ADNP2 mRNA (PMID 18593933)
- [PCI 5002 co-treated with Zinc] results in increased expression of AEN mRNA (PMID 18593933)
- [PCI 5002 co-treated with Zinc] results in increased expression of AFF4 mRNA (PMID 18593933)
- [PCI 5002 co-treated with Zinc] results in increased expression of AGO2 mRNA (PMID 18593933)
- [PCI 5002 co-treated with Zinc] results in increased expression of AHSA1 mRNA (PMID 18593933)
- [PCI 5002 co-treated with Zinc] results in increased expression of AHSA2P mRNA (PMID 18593933)
- [PCI 5002 co-treated with Zinc] results in increased expression of AKAP17A mRNA (PMID 18593933)
- [PCI 5002 co-treated with Zinc] results in increased expression of AKIRIN1 mRNA (PMID 18593933)
- [PCI 5002 co-treated with Zinc] results in decreased expression of AKR1C1 mRNA (PMID 18593933)
- [PCI 5002 co-treated with Zinc] results in increased expression of AMMECR1L mRNA (PMID 18593933)
- [PCI 5002 co-treated with Zinc] results in increased expression of ANKRD11 mRNA (PMID 18593933)
- [PCI 5002 co-treated with Zinc] results in increased expression of ANKRD12 mRNA (PMID 18593933)
- [PCI 5002 co-treated with Zinc] results in increased expression of ANKRD37 mRNA (PMID 18593933)
- [PCI 5002 co-treated with Zinc] results in increased expression of AOC2 mRNA (PMID 18593933)
- [PCI 5002 co-treated with Zinc] results in increased expression of AP1G1 mRNA (PMID 18593933)
- [PCI 5002 co-treated with Zinc] results in increased expression of AP4B1 mRNA (PMID 18593933)
- [PCI 5002 co-treated with Zinc] results in increased expression of AP5Z1 mRNA (PMID 18593933)
- [PCI 5002 co-treated with Zinc] results in increased expression of ARAP2 mRNA (PMID 18593933)
- [PCI 5002 co-treated with Zinc] results in increased expression of ARC mRNA (PMID 18593933)
- [PCI 5002 co-treated with Zinc] results in increased expression of AREG mRNA (PMID 18593933)
- [PCI 5002 co-treated with Zinc] results in increased expression of ARFGEF2 mRNA (PMID 18593933)
- [PCI 5002 co-treated with Zinc] results in increased expression of ARHGAP27 mRNA (PMID 18593933)
- [PCI 5002 co-treated with Zinc] results in increased expression of ARHGEF7 mRNA (PMID 18593933)
- [PCI 5002 co-treated with Zinc] results in increased expression of ARID4B mRNA (PMID 18593933)
- [PCI 5002 co-treated with Zinc] results in increased expression of ARIH1 mRNA (PMID 18593933)
- [PCI 5002 co-treated with Zinc] results in increased expression of ARK2N mRNA (PMID 18593933)
- [PCI 5002 co-treated with Zinc] results in increased expression of ARL14 mRNA (PMID 18593933)
- [PCI 5002 co-treated with Zinc] results in increased expression of ARL5B mRNA (PMID 18593933)
- [PCI 5002 co-treated with Zinc] results in increased expression of ARPC5L mRNA (PMID 18593933)
- [PCI 5002 co-treated with Zinc] results in increased expression of ARPP19 mRNA (PMID 18593933)
- [PCI 5002 co-treated with Zinc] results in increased expression of ARRDC2 mRNA (PMID 18593933)
- [PCI 5002 co-treated with Zinc] results in increased expression of ASAP1 mRNA (PMID 18593933)
- [PCI 5002 co-treated with Zinc] results in increased expression of ASNS mRNA (PMID 18593933)
- [PCI 5002 co-treated with Zinc] results in increased expression of ATF3 mRNA (PMID 18593933)
- [PCI 5002 co-treated with Zinc] results in increased expression of ATF4 mRNA (PMID 18593933)
- [PCI 5002 co-treated with Zinc] results in increased expression of ATF7IP mRNA (PMID 18593933)
- [PCI 5002 co-treated with Zinc] results in increased expression of ATG101 mRNA (PMID 18593933)
- [PCI 5002 co-treated with Zinc] results in increased expression of ATG12 mRNA (PMID 18593933)
- [PCI 5002 co-treated with Zinc] results in increased expression of ATG5 mRNA (PMID 18593933)
- [PCI 5002 co-treated with Zinc] results in increased expression of ATP6V1C1 mRNA (PMID 18593933)
- [PCI 5002 co-treated with Zinc] results in increased expression of AVL9 mRNA (PMID 18593933)
- [PCI 5002 co-treated with Zinc] results in increased expression of AVPI1 mRNA (PMID 18593933)
- [PCI 5002 co-treated with Zinc] results in increased expression of AZIN1 mRNA (PMID 18593933)
- [PCI 5002 co-treated with Zinc] results in increased expression of B3GNT2 mRNA (PMID 18593933)
- [PCI 5002 co-treated with Zinc] results in increased expression of B3GNT5 mRNA (PMID 18593933)
- [PCI 5002 co-treated with Zinc] results in increased expression of BAG2 mRNA (PMID 18593933)
- [PCI 5002 co-treated with Zinc] results in increased expression of BAG3 mRNA (PMID 18593933)
- [PCI 5002 co-treated with Zinc] results in increased expression of BAIAP2 mRNA (PMID 18593933)
- [PCI 5002 co-treated with Zinc] results in increased expression of BANP mRNA (PMID 18593933)
- [PCI 5002 co-treated with Zinc] results in increased expression of BCAS2 mRNA (PMID 18593933)
- [PCI 5002 co-treated with Zinc] results in increased expression of BCL10 mRNA (PMID 18593933)
- [PCI 5002 co-treated with Zinc] results in increased expression of BCL2L15 mRNA (PMID 18593933)
- [PCI 5002 co-treated with Zinc] results in increased expression of BCL3 mRNA (PMID 18593933)
- [PCI 5002 co-treated with Zinc] results in increased expression of BCR mRNA (PMID 18593933)
- [PCI 5002 co-treated with Zinc] results in increased expression of BEX2 mRNA (PMID 18593933)
- [PCI 5002 co-treated with Zinc] results in increased expression of BICD1 mRNA (PMID 18593933)
- [PCI 5002 co-treated with Zinc] results in increased expression of BMAL1 mRNA (PMID 18593933)
- [PCI 5002 co-treated with Zinc] results in increased expression of BNIP2 mRNA (PMID 18593933)
- [PCI 5002 co-treated with Zinc] results in increased expression of BRAF mRNA (PMID 18593933)
- [PCI 5002 co-treated with Zinc] results in increased expression of BRAP mRNA (PMID 18593933)
- [PCI 5002 co-treated with Zinc] results in increased expression of BTAF1 mRNA (PMID 18593933)
- [PCI 5002 co-treated with Zinc] results in increased expression of BTG2 mRNA (PMID 18593933)
- [PCI 5002 co-treated with Zinc] results in increased expression of C11ORF96 mRNA (PMID 18593933)
- [PCI 5002 co-treated with Zinc] results in increased expression of C15ORF39 mRNA (PMID 18593933)
- [PCI 5002 co-treated with Zinc] results in increased expression of C17ORF67 mRNA (PMID 18593933)
- [PCI 5002 co-treated with Zinc] results in increased expression of C1ORF52 mRNA (PMID 18593933)
- [PCI 5002 co-treated with Zinc] results in increased expression of C21ORF91 mRNA (PMID 18593933)
- [PCI 5002 co-treated with Zinc] results in increased expression of C2ORF42 mRNA (PMID 18593933)
- [PCI 5002 co-treated with Zinc] results in increased expression of C5AR1 mRNA (PMID 18593933)
- [PCI 5002 co-treated with Zinc] results in increased expression of CA2 mRNA (PMID 18593933)
- [PCI 5002 co-treated with Zinc] results in increased expression of CACYBP mRNA (PMID 18593933)
- [PCI 5002 co-treated with Zinc] results in increased expression of CAMSAP2 mRNA (PMID 18593933)
- [PCI 5002 co-treated with Zinc] results in increased expression of CAMTA1 mRNA (PMID 18593933)
- [PCI 5002 co-treated with Zinc] results in increased expression of CANT1 mRNA (PMID 18593933)
- [PCI 5002 co-treated with Zinc] results in increased expression of CARS1 mRNA (PMID 18593933)
- [PCI 5002 co-treated with Zinc] results in increased expression of CASP9 mRNA (PMID 18593933)
- [PCI 5002 co-treated with Zinc] results in increased expression of CAVIN1 mRNA (PMID 18593933)
- [PCI 5002 co-treated with Zinc] results in increased expression of CBX4 mRNA (PMID 18593933)
- [PCI 5002 co-treated with Zinc] results in increased expression of CCDC93 mRNA (PMID 18593933)
- [PCI 5002 co-treated with Zinc] results in increased expression of CCL20 mRNA (PMID 18593933)
- [PCI 5002 co-treated with Zinc] results in increased expression of CCL26 mRNA (PMID 18593933)
- [PCI 5002 co-treated with Zinc] results in increased expression of CCNA1 mRNA (PMID 18593933)
- [PCI 5002 co-treated with Zinc] results in increased expression of CCNE1 mRNA (PMID 18593933)
- [PCI 5002 co-treated with Zinc] results in increased expression of CCNL1 mRNA (PMID 18593933)
- [PCI 5002 co-treated with Zinc] results in increased expression of CCSER2 mRNA (PMID 18593933)
- [PCI 5002 co-treated with Zinc] results in increased expression of CCT6A mRNA (PMID 18593933)
- [PCI 5002 co-treated with Zinc] results in increased expression of CD55 mRNA (PMID 18593933)
- [PCI 5002 co-treated with Zinc] results in increased expression of CDC42EP2 mRNA (PMID 18593933)
- [PCI 5002 co-treated with Zinc] results in increased expression of CDC42EP3 mRNA (PMID 18593933)
- [PCI 5002 co-treated with Zinc] results in increased expression of CDCA4 mRNA (PMID 18593933)
- [PCI 5002 co-treated with Zinc] results in increased expression of CDCA5 mRNA (PMID 18593933)
- [PCI 5002 co-treated with Zinc] results in increased expression of CDK5R1 mRNA (PMID 18593933)
- [PCI 5002 co-treated with Zinc] results in increased expression of CDKN1A mRNA (PMID 18593933)
- [PCI 5002 co-treated with Zinc] results in increased expression of CDYL mRNA (PMID 18593933)
- [PCI 5002 co-treated with Zinc] results in increased expression of CEBPG mRNA (PMID 18593933)
- [PCI 5002 co-treated with Zinc] results in increased expression of CEP95 mRNA (PMID 18593933)
- [PCI 5002 co-treated with Zinc] results in increased expression of CERS6 mRNA (PMID 18593933)
- [PCI 5002 co-treated with Zinc] results in increased expression of CFAP53 mRNA (PMID 18593933)
- [PCI 5002 co-treated with Zinc] results in increased expression of CFAP96 mRNA (PMID 18593933)
- [PCI 5002 co-treated with Zinc] results in increased expression of CGAS mRNA (PMID 18593933)
- [PCI 5002 co-treated with Zinc] results in increased expression of CHAC1 mRNA (PMID 18593933)
- [PCI 5002 co-treated with Zinc] results in increased expression of CHAMP1 mRNA (PMID 18593933)
- [PCI 5002 co-treated with Zinc] results in increased expression of CHD2 mRNA (PMID 18593933)
- [PCI 5002 co-treated with Zinc] results in increased expression of CHMP1B mRNA (PMID 18593933)
- [PCI 5002 co-treated with Zinc] results in increased expression of CHORDC1 mRNA (PMID 18593933)
- [PCI 5002 co-treated with Zinc] results in increased expression of CHSY1 mRNA (PMID 18593933)
- [PCI 5002 co-treated with Zinc] results in increased expression of CHTOP mRNA (PMID 18593933)
- [PCI 5002 co-treated with Zinc] results in increased expression of CITED2 mRNA (PMID 18593933)
- [PCI 5002 co-treated with Zinc] results in increased expression of CKS2 mRNA (PMID 18593933)
- [PCI 5002 co-treated with Zinc] results in increased expression of CLCF1 mRNA (PMID 18593933)
- [PCI 5002 co-treated with Zinc] results in increased expression of CLK1 mRNA (PMID 18593933)
- [PCI 5002 co-treated with Zinc] results in increased expression of CLK3 mRNA (PMID 18593933)
- [PCI 5002 co-treated with Zinc] results in increased expression of CLN8 mRNA (PMID 18593933)
- [PCI 5002 co-treated with Zinc] results in increased expression of CLU mRNA (PMID 18593933)
- [PCI 5002 co-treated with Zinc] results in increased expression of CNBP mRNA (PMID 18593933)
- [PCI 5002 co-treated with Zinc] results in increased expression of CNKSR3 mRNA (PMID 18593933)
- [PCI 5002 co-treated with Zinc] results in decreased expression of COA1 mRNA (PMID 18593933)
- [PCI 5002 co-treated with Zinc] results in increased expression of COQ10B mRNA (PMID 18593933)
- [PCI 5002 co-treated with Zinc] results in increased expression of CREB1 mRNA (PMID 18593933)
- [PCI 5002 co-treated with Zinc] results in increased expression of CREBRF mRNA (PMID 18593933)
- [PCI 5002 co-treated with Zinc] results in increased expression of CREM mRNA (PMID 18593933)
- [PCI 5002 co-treated with Zinc] results in increased expression of CRISPLD2 mRNA (PMID 18593933)
- [PCI 5002 co-treated with Zinc] results in increased expression of CSNK1D mRNA (PMID 18593933)
- [PCI 5002 co-treated with Zinc] results in increased expression of CSNK1G1 mRNA (PMID 18593933)
- [PCI 5002 co-treated with Zinc] results in increased expression of CSRNP1 mRNA (PMID 18593933)
- [PCI 5002 co-treated with Zinc] results in increased expression of CSRNP2 mRNA (PMID 18593933)
- [PCI 5002 co-treated with Zinc] results in increased expression of CSRP2 mRNA (PMID 18593933)
- [PCI 5002 co-treated with Zinc] results in increased expression of CXADR mRNA (PMID 18593933)
- [PCI 5002 co-treated with Zinc] results in increased expression of CXCL8 mRNA (PMID 18593933)
- [PCI 5002 co-treated with Zinc] results in increased expression of CXCR4 mRNA (PMID 18593933)
- [PCI 5002 co-treated with Zinc] results in increased expression of CYLD mRNA (PMID 18593933)
- [PCI 5002 co-treated with Zinc] results in increased expression of CYP3A5 mRNA (PMID 18593933)
- [PCI 5002 co-treated with Zinc] results in increased expression of CYTH1 mRNA (PMID 18593933)
- [PCI 5002 co-treated with Zinc] results in increased expression of CYTH2 mRNA (PMID 18593933)
- [PCI 5002 co-treated with Zinc] results in increased expression of DAGLB mRNA (PMID 18593933)
- [PCI 5002 co-treated with Zinc] results in increased expression of DCLK1 mRNA (PMID 18593933)
- [PCI 5002 co-treated with Zinc] results in increased expression of DCP2 mRNA (PMID 18593933)
- [PCI 5002 co-treated with Zinc] results in increased expression of DCUN1D4 mRNA (PMID 18593933)
- [PCI 5002 co-treated with Zinc] results in increased expression of DDIT3 mRNA (PMID 18593933)
- [PCI 5002 co-treated with Zinc] results in increased expression of DDR2 mRNA (PMID 18593933)
- [PCI 5002 co-treated with Zinc] results in increased expression of DDX10 mRNA (PMID 18593933)
- [PCI 5002 co-treated with Zinc] results in decreased expression of DDX17 mRNA (PMID 18593933)
- [PCI 5002 co-treated with Zinc] results in increased expression of DDX3Y mRNA (PMID 18593933)
- [PCI 5002 co-treated with Zinc] results in increased expression of DEDD2 mRNA (PMID 18593933)
- [PCI 5002 co-treated with Zinc] results in increased expression of DENND3 mRNA (PMID 18593933)
- [PCI 5002 co-treated with Zinc] results in increased expression of DENND5A mRNA (PMID 18593933)
- [PCI 5002 co-treated with Zinc] results in increased expression of DHDH mRNA (PMID 18593933)
- [PCI 5002 co-treated with Zinc] results in increased expression of DISP1 mRNA (PMID 18593933)
- [PCI 5002 co-treated with Zinc] results in increased expression of DLX2 mRNA (PMID 18593933)
- [PCI 5002 co-treated with Zinc] results in increased expression of DNAJA1 mRNA (PMID 18593933)
- [PCI 5002 co-treated with Zinc] results in increased expression of DNAJB1 mRNA (PMID 18593933)
- [PCI 5002 co-treated with Zinc] results in increased expression of DNAJB2 mRNA (PMID 18593933)
- [PCI 5002 co-treated with Zinc] results in increased expression of DNAJB4 mRNA (PMID 18593933)
- [PCI 5002 co-treated with Zinc] results in increased expression of DNAJB6 mRNA (PMID 18593933)
- [PCI 5002 co-treated with Zinc] results in increased expression of DNAJB9 mRNA (PMID 18593933)
- [PCI 5002 co-treated with Zinc] results in increased expression of DNAJC25 mRNA (PMID 18593933)
- [PCI 5002 co-treated with Zinc] results in increased expression of DPP8 mRNA (PMID 18593933)
- [PCI 5002 co-treated with Zinc] results in increased expression of DUSP1 mRNA (PMID 18593933)
- [PCI 5002 co-treated with Zinc] results in increased expression of DUSP10 mRNA (PMID 18593933)
- [PCI 5002 co-treated with Zinc] results in increased expression of DUSP16 mRNA (PMID 18593933)
- [PCI 5002 co-treated with Zinc] results in increased expression of DUSP2 mRNA (PMID 18593933)
- [PCI 5002 co-treated with Zinc] results in increased expression of DUSP5 mRNA (PMID 18593933)
- [PCI 5002 co-treated with Zinc] results in increased expression of DUSP8 mRNA (PMID 18593933)
- [PCI 5002 co-treated with Zinc] results in increased expression of E2F6 mRNA (PMID 18593933)
- [PCI 5002 co-treated with Zinc] results in increased expression of EDN1 mRNA (PMID 18593933)
- [PCI 5002 co-treated with Zinc] results in increased expression of EFCAB7 mRNA (PMID 18593933)
- [PCI 5002 co-treated with Zinc] results in increased expression of EFNB2 mRNA (PMID 18593933)
- [PCI 5002 co-treated with Zinc] results in increased expression of EGR1 mRNA (PMID 18593933)
- [PCI 5002 co-treated with Zinc] results in increased expression of EGR2 mRNA (PMID 18593933)
- [PCI 5002 co-treated with Zinc] results in increased expression of EHD1 mRNA (PMID 18593933)
- [PCI 5002 co-treated with Zinc] results in increased expression of EIF1 mRNA (PMID 18593933)
- [PCI 5002 co-treated with Zinc] results in increased expression of EIF1AD mRNA (PMID 18593933)
- [PCI 5002 co-treated with Zinc] results in increased expression of EIF2AK3 mRNA (PMID 18593933)
- [PCI 5002 co-treated with Zinc] results in increased expression of EIF5 mRNA (PMID 18593933)
- [PCI 5002 co-treated with Zinc] results in increased expression of ELF3 mRNA (PMID 18593933)
- [PCI 5002 co-treated with Zinc] results in increased expression of ELF4 mRNA (PMID 18593933)
- [PCI 5002 co-treated with Zinc] results in increased expression of ELL2 mRNA (PMID 18593933)
- [PCI 5002 co-treated with Zinc] results in increased expression of ELOA mRNA (PMID 18593933)
- [PCI 5002 co-treated with Zinc] results in increased expression of EMP1 mRNA (PMID 18593933)
- [PCI 5002 co-treated with Zinc] results in increased expression of ENGASE mRNA (PMID 18593933)
- [PCI 5002 co-treated with Zinc] results in increased expression of EPG5 mRNA (PMID 18593933)
- [PCI 5002 co-treated with Zinc] results in increased expression of EPHA2 mRNA (PMID 18593933)
- [PCI 5002 co-treated with Zinc] results in increased expression of ERICH1 mRNA (PMID 18593933)
- [PCI 5002 co-treated with Zinc] results in increased expression of ESYT2 mRNA (PMID 18593933)
- [PCI 5002 co-treated with Zinc] results in increased expression of ETF1 mRNA (PMID 18593933)
- [PCI 5002 co-treated with Zinc] results in increased expression of ETNK1 mRNA (PMID 18593933)
- [PCI 5002 co-treated with Zinc] results in increased expression of ETS1 mRNA (PMID 18593933)
- [PCI 5002 co-treated with Zinc] results in increased expression of ETS2 mRNA (PMID 18593933)
- [PCI 5002 co-treated with Zinc] results in increased expression of EXT1 mRNA (PMID 18593933)
- [PCI 5002 co-treated with Zinc] results in increased expression of FAM117A mRNA (PMID 18593933)
- [PCI 5002 co-treated with Zinc] results in increased expression of FAM131A mRNA (PMID 18593933)
- [PCI 5002 co-treated with Zinc] results in increased expression of FAM43A mRNA (PMID 18593933)
- [PCI 5002 co-treated with Zinc] results in increased expression of FAM53C mRNA (PMID 18593933)
- [PCI 5002 co-treated with Zinc] results in increased expression of FAM83D mRNA (PMID 18593933)
- [PCI 5002 co-treated with Zinc] results in increased expression of FBXL12 mRNA (PMID 18593933)
- [PCI 5002 co-treated with Zinc] results in increased expression of FBXL14 mRNA (PMID 18593933)
- [PCI 5002 co-treated with Zinc] results in increased expression of FBXO28 mRNA (PMID 18593933)
- [PCI 5002 co-treated with Zinc] results in increased expression of FBXO30 mRNA (PMID 18593933)
- [PCI 5002 co-treated with Zinc] results in increased expression of FBXO32 mRNA (PMID 18593933)
- [PCI 5002 co-treated with Zinc] results in increased expression of FBXO33 mRNA (PMID 18593933)
- [PCI 5002 co-treated with Zinc] results in increased expression of FBXW10 mRNA (PMID 18593933)
- [PCI 5002 co-treated with Zinc] results in increased expression of FBXW10B mRNA (PMID 18593933)
- [PCI 5002 co-treated with Zinc] results in increased expression of FBXW7 mRNA (PMID 18593933)
- [PCI 5002 co-treated with Zinc] results in increased expression of FEM1C mRNA (PMID 18593933)
- [PCI 5002 co-treated with Zinc] results in increased expression of FERMT2 mRNA (PMID 18593933)
- [PCI 5002 co-treated with Zinc] results in increased expression of FGF2 mRNA (PMID 18593933)
- [PCI 5002 co-treated with Zinc] results in increased expression of FKBP4 mRNA (PMID 18593933)
- [PCI 5002 co-treated with Zinc] results in increased expression of FLCN mRNA (PMID 18593933)
- [PCI 5002 co-treated with Zinc] results in increased expression of FNIP1 mRNA (PMID 18593933)
- [PCI 5002 co-treated with Zinc] results in increased expression of FOS mRNA (PMID 18593933)
- [PCI 5002 co-treated with Zinc] results in increased expression of FOSB mRNA (PMID 18593933)
- [PCI 5002 co-treated with Zinc] results in increased expression of FOSL1 mRNA (PMID 18593933)
- [PCI 5002 co-treated with Zinc] results in increased expression of FOSL2 mRNA (PMID 18593933)
- [PCI 5002 co-treated with Zinc] results in decreased expression of FOXA1 mRNA (PMID 18593933)
- [PCI 5002 co-treated with Zinc] results in increased expression of FOXN2 mRNA (PMID 18593933)
- [PCI 5002 co-treated with Zinc] results in increased expression of FRAT2 mRNA (PMID 18593933)
- [PCI 5002 co-treated with Zinc] results in increased expression of FRMD4B mRNA (PMID 18593933)
- [PCI 5002 co-treated with Zinc] results in increased expression of FRMD8 mRNA (PMID 18593933)
- [PCI 5002 co-treated with Zinc] results in increased expression of FRS2 mRNA (PMID 18593933)
- [PCI 5002 co-treated with Zinc] results in increased expression of FXR1 mRNA (PMID 18593933)
- [PCI 5002 co-treated with Zinc] results in increased expression of G2E3 mRNA (PMID 18593933)
- [PCI 5002 co-treated with Zinc] results in increased expression of GABARAPL1 mRNA (PMID 18593933)
- [PCI 5002 co-treated with Zinc] results in increased expression of GABPA mRNA (PMID 18593933)
- [PCI 5002 co-treated with Zinc] results in increased expression of GABRE mRNA (PMID 18593933)
- [PCI 5002 co-treated with Zinc] results in increased expression of GADD45B mRNA (PMID 18593933)
- [PCI 5002 co-treated with Zinc] results in decreased expression of GART mRNA (PMID 18593933)
- [PCI 5002 co-treated with Zinc] results in increased expression of GATA6 mRNA (PMID 18593933)
- [PCI 5002 co-treated with Zinc] results in increased expression of GATAD2A mRNA (PMID 18593933)
- [PCI 5002 co-treated with Zinc] results in increased expression of GCC1 mRNA (PMID 18593933)
- [PCI 5002 co-treated with Zinc] results in increased expression of GCH1 mRNA (PMID 18593933)
- [PCI 5002 co-treated with Zinc] results in increased expression of GCNA mRNA (PMID 18593933)
- [PCI 5002 co-treated with Zinc] results in increased expression of GCNT2 mRNA (PMID 18593933)
- [PCI 5002 co-treated with Zinc] results in increased expression of GDF15 mRNA (PMID 18593933)
- [PCI 5002 co-treated with Zinc] results in increased expression of GEM mRNA (PMID 18593933)
- [PCI 5002 co-treated with Zinc] results in increased expression of GFPT1 mRNA (PMID 18593933)
- [PCI 5002 co-treated with Zinc] results in increased expression of GFPT2 mRNA (PMID 18593933)
